ERE-independent and ERE-dependent ERA signaling pathways distinctly convey estrogen negative feedback on gonadotropin subunit expression and secretion
Estrogen Receptor α Signaling Pathways Differentially Regulate Gonadotropin Subunit Gene Expression and Serum Follicle-Stimulating Hormone in the Female Mouse. C. Glidewell-Kenney, et al. Endocrinology. 2008 Aug;149(8):4168-4176. PMC2488215, F5

ERE-independent and ERE-dependent ERα signaling pathways distinctly convey estrogen negative feedback on gonadotropin subunit expression and secretion. The ERE-independent pathway conveys estrogen suppression of FSHβ expression, whereas estrogen suppression of serum FSH requires ERE-dependent signaling. These effects may be mediated through distinct ERα pathway effects on activin/inhibin subunit expression. In contrast, estrogen pathways distinctly suppressed LHβ expression but did not decrease pituitary LH content. Thus, our previous observation of an ERE-independent ERα-mediated estrogen suppression of serum LH () likely occurred as the result of reduced secretion and not synthesis, possibly via altered hypothalamic GnRH. *, Serum FSH and FSHβ expression levels in ovary-intact vs. OVX + E2 wild-type mice suggest that ovarian factors besides estrogen, likely inhibin, are additionally required for full suppression.

Possible Homo sapiens genes, matched automatically to the figure's text: CGA, LHB, ESR1, FSHB
